Protein-L-lysine (cpd27940) in ModelSEED biochemistry

formula C6H14N2OR2, charge 2; SMILES *[NH2+][C@@H](CCCC[NH3+])C(*)=O

Synonyms: a [protein]-L-lysine; an [enzyme]-lysine

MetaCyc Protein-L-lysine

Formed in:
- 2 O2 + 2 2-Oxoglutarate + Protein N6,N6-dimethyl-L-lysine <=> 2 CO2 + 2 Succinate + 2 Formaldehyde + Protein-L-lysine (rxn23450, EC 1.14.11.27)
- EIF5A-LYSINE + N-4-aminobutylidene-enzyme-lysine <=> N-4-aminobutylidene-eIF5A-lysine + Protein-L-lysine (rxn23658)
- O2 + 2-Oxoglutarate + Protein N6-methyl-L-lysine <=> CO2 + Succinate + Formaldehyde + Protein-L-lysine (rxn25057)
- H2O + N6-Pup-gamma-L-glutamyl-protein-L-lysine <=> alpha-Aminoadipate carrier protein LysW + Protein-L-lysine (rxn40682, EC 3.4.99.M1)
- H2O + NAD + Tubulin-acetyl-L-lysine <=> Nicotinamide + Protein-L-lysine + O-Acetyl-ADP-ribose (rxn42685, EC 2.3.1.cc)
- H2O + PROTEIN-N-UBIQUITYL-LYSINE <=> N-Alkylglycine + Protein-L-lysine (rxn43491, EC 3.4.19.12, 3.4.19.15)
- H2O + Tubulin-acetyl-L-lysine <=> Acetate + Protein-L-lysine (rxn44115)
- H2O + Protein-Lysine-Aminocarbinol <=> D-Lactate + Protein-L-lysine (rxn46832)
- H2O + a [protein]-N6-[1,1-(5-adenosylyl-alpha-D-ribose-1,2-di-O-yl)ethyl]-L-lysine <=> Protein-L-lysine + O-Acetyl-ADP-ribose (rxn47774)
- Cycloserine + N(6)-(pyridoxal phosphate)-L-lysine residue <=> Protein-L-lysine + PLP-D-cycloserine aldimine (rxn60031)
Consumed in:
- H2O + O2 + Protein-L-lysine <=> NH3 + H2O2 + CPD-8649 (rxn20622, EC 1.4.3.13)
- Dehydrospermidine + Protein-L-lysine <=> 1,3-Propanediamine + N-4-aminobutylidene-enzyme-lysine (rxn23657)
- ATP + Protein-L-lysine + Ubiquitins <=> PPi + AMP + PROTEIN-N-UBIQUITYL-LYSINE (rxn27404, EC 6.3.2.19)
- 2-Oxopropanal + Protein-L-lysine <=> H+ + Protein-Lysine-Aminocarbinol (rxn41444)
- Protein-L-lysine + S-ubiquitinyl-UCP-RBR-E3-L-cysteine <=> H+ + L-Cysteine-Desulfurases + PROTEIN-N-UBIQUITYL-LYSINE (rxn41876)
- Protein-L-lysine + S-ubiquitinyl-E3-independent-E2-Cys <=> H+ + L-Cysteine-Desulfurases + PROTEIN-N-UBIQUITYL-LYSINE (rxn42877, EC 2.3.2.24)
- Protein-L-lysine + S-ubiquitinyl-UAP-E1-L-cysteine <=> H+ + L-Cysteine-Desulfurases + PROTEIN-N-UBIQUITYL-LYSINE (rxn43152)
- Protein-L-lysine + S-ubiquitinyl-UCP-E2-L-cysteine <=> H+ + L-Cysteine-Desulfurases + PROTEIN-N-UBIQUITYL-LYSINE (rxn43851, EC 2.3.2.27, 2.3.2.31)
- Acetyl-CoA + Protein-L-lysine <=> CoA + H+ + Tubulin-acetyl-L-lysine (rxn44612)
- Protein-L-lysine + S-ubiquitinyl-HECT-E3-UCP-L-cysteine <=> H+ + L-Cysteine-Desulfurases + PROTEIN-N-UBIQUITYL-LYSINE (rxn45705)
- ATP + alpha-Aminoadipate carrier protein LysW + Protein-L-lysine <=> ADP + Phosphate + H+ + N6-Pup-gamma-L-glutamyl-protein-L-lysine (rxn47447, EC 6.3.1.19)
- Protein-L-lysine + S-SAMP-SAP-E1-L-cysteine <=> H+ + L-Cysteine-Desulfurases + PROTEIN-N-UBIQUITYL-LYSINE (rxn47606)
- Protein-L-glutamine + Protein-L-lysine <=> NH3 + Protein-N6-5-glutamyl-lysine-crosslinks (rxn48345)
- Myristoyl-CoA + Protein-L-lysine <=> CoA + H+ + N-myristoyl-lysine-in-protein (rxn57078)
- Acyl-[acyl-carrier protein] + Protein-L-lysine <=> ACP + a [protein]-N6-acyl-L-lysine (rxn57462)
- H+ + 8-Amino-7-oxononanoate + NADH-P-OR-NOP + Protein-L-lysine <=> H2O + NAD-P-OR-NOP + N(6)-[(2S,3R)-2-amino-8-carboxyoctan-3-yl]-L-lysine residue (rxn58233)
- CO2 + 8-Amino-7-oxononanoate + Protein-L-lysine <=> 2 H+ + CPD-8649 + (7R,8S)-8-amino-7-(carboxyamino)nonanoate (rxn58779)
- Pyridoxal phosphate + Protein-L-lysine <=> H2O + H+ + N(6)-(pyridoxal phosphate)-L-lysine residue (rxn58926)
- O2 + 2-Oxoglutarate + Protein-L-lysine <=> CO2 + Succinate + (3S)-3-hydroxy-L-lysine residue (rxn59804)
- Palmitoyl-CoA + Protein-L-lysine <=> CoA + H+ + N-palmitoylglycoproteins (rxn60198)